1,2-dihexadecanoyl-sn-glycero-3-phosphoethanolamine + H2O = 1-hexadecanoyl-sn-glycero-3-phosphoethanolamine + hexadecanoate + H(+)
Rhea reaction RHEA:62100

Left side:
- 1,2-dihexadecanoyl-sn-glycero-3-phosphoethanolamine [1,2-dihexadecanoyl-sn-glycero-3-phosphoethanolamine zwitterion]: CHEBI:73005; formula C37H74NO8P, charge 0; SMILES CCCCCCCCCCCCCCCC(=O)OC[C@H](COP(=O)([O-])OCC[NH3+])OC(=O)CCCCCCCCCCCCCCC
- H2O [water]: CHEBI:15377; formula H2O, charge 0; SMILES O
Right side:
- 1-hexadecanoyl-sn-glycero-3-phosphoethanolamine [1-hexadecanoyl-sn-glycero-3-phosphoethanolamine zwitterion]: CHEBI:73004; formula C21H44NO7P, charge 0; SMILES CCCCCCCCCCCCCCCC(=O)OC[C@@H](O)COP(=O)([O-])OCC[NH3+]
- hexadecanoate: CHEBI:7896; formula C16H31O2, charge -1; SMILES CCCCCCCCCCCCCCCC(=O)[O-]
- H(+) [hydron]: CHEBI:15378; formula H, charge 1; SMILES [H+]
Reaction SMILES (left to right): [H][C@@](COC(=O)CCCCCCCCCCCCCCC)(COP(=O)([O-])OCC[NH3+])OC(=O)CCCCCCCCCCCCCCC.[H]O[H]>>CCCCCCCCCCCCCCCC(=O)OC[C@@H](O)COP(=O)([O-])OCC[NH3+].CCCCCCCCCCCCCCCC(=O)[O-].[H+]
Status: approved, chemically balanced.
Specific form of: a 1,2-diacyl-sn-glycero-3-phosphoethanolamine + H2O = a 1-acyl-sn-glycero-3-phosphoethanolamine + a fatty acid + H(+) (RHEA:44604)

Enzymes curated in Swiss-Prot (1 proteins, 1 organisms):
- Saccharomyces cerevisiae (strain ATCC 204508 / S288c) (Baker's yeast): LPL1, Lipid droplet phospholipase 1 (Q08448; physiological direction left-to-right; experimental; PMID:25014274)

Literature: PMID:25014274
